ELF5 (E74 like ETS transcription factor 5)
Homo sapiens, CollecTRI2

Regulator class: DNA-binding transcription factor
Content: signed links from curated resources and from text mining of abstracts (ExTRI2); counts in brackets are statements of an increase or a decrease

Activated targets (24):
- BAX (BCL2 associated X, apoptosis regulator): ExTRI2; PMID 30696803
- KRT18 (keratin 18): ExTRI2; PMID 15987600
- AR (androgen receptor): ExTRI2 (2 up, 0 down); PMID 28287091, 26288799
- WWOX (WW domain containing oxidoreductase): ExTRI2; PMID 32096174
- CCND1 (cyclin D1): ExTRI2 (2 up, 0 down); PMID 37449511, 33742100
- AVPR2 (arginine vasopressin receptor 2): ExTRI2 (3 up, 0 down); PMID 28215940
- PSPN (persephin): ExTRI2; PMID 10506207
- ABO (ABO, alpha 1-3-N-acetylgalactosaminyltransferase and alpha 1-3-galactosyltransferase): ExTRI2 (2 up, 0 down); PMID 27587399
- USP3 (ubiquitin specific peptidase 3): ExTRI2; PMID 37980532
- BCL2 (BCL2 apoptosis regulator): ExTRI2; PMID 30696803
- FOXJ1 (forkhead box J1): ExTRI2; PMID 18544451
- WDTC1 (WD and tetratricopeptide repeats 1): ExTRI2; PMID 37980532
- CASP3 (caspase 3): ExTRI2; PMID 30696803
- AQP2 (aquaporin 2): ExTRI2 (3 up, 0 down); PMID 36197017, 28215940
- CDH1 (cadherin 1): ExTRI2 (3 up, 1 down); PMID 36542237, 30696803, 32096174
- TP63 (tumor protein p63): ExTRI2; PMID 18544451
- STAT5A (signal transducer and activator of transcription 5A): ExTRI2; PMID 19269284, 22018398
- CD24 (CD24 molecule): ExTRI2; PMID 34146197
- SCGB1A1 (secretoglobin family 1A member 1): ExTRI2; PMID 18544451
- PLAG1 (PLAG1 zinc finger): ExTRI2; PMID 10506207
- SATB1 (SATB homeobox 1): ExTRI2; PMID 36589740
- SPRR2A (small proline rich protein 2A): ExTRI2; PMID 10506207
- LYZ (lysozyme): ExTRI2; PMID 17905856
- PECAM1 (platelet and endothelial cell adhesion molecule 1): ExTRI2; PMID 34055778

Repressed targets (15):
- AKT1 (AKT serine/threonine kinase 1): ExTRI2; PMID 30696803
- CCND2 (cyclin D2): ExTRI2, NTNU Curated (0 up, 3 down); PMID 20831799
- CDH2 (cadherin 2): ExTRI2 (0 up, 2 down); PMID 30696803, 34018361
- EHF (ETS homologous factor): ExTRI2; PMID 31557407
- ESR1 (estrogen receptor 1): ExTRI2; PMID 23300383, 31895944
- FOXA1 (forkhead box A1): ExTRI2, NTNU Curated (1 up, 2 down); PMID 23300383, 31895944
- HAND1 (heart and neural crest derivatives expressed 1): ExTRI2; PMID 24859262
- IFNGR1 (interferon gamma receptor 1): ExTRI2; PMID 32284542
- KRT14 (keratin 14): ExTRI2; PMID 22523003
- NAPSA (napsin A aspartic peptidase): ExTRI2; PMID 18544451
- SFTPC (surfactant protein C): ExTRI2; PMID 18544451
- SMAD3 (SMAD family member 3): ExTRI2 (0 up, 4 down); PMID 26699995, 25728398
- SNAI1 (snail family transcriptional repressor 1): ExTRI2 (0 up, 2 down); PMID 30696803, 32096174
- SNAI2 (snail family transcriptional repressor 2): ExTRI2 (1 up, 2 down); PMID 23086238, 23131919
- VEGFA (vascular endothelial growth factor A): ExTRI2; PMID 30696803

Targets with no sign in the literature, given a positive sign by the database's default rules (7):
- CGB5 (chorionic gonadotropin subunit beta 5): ExTRI2; PMID 30306765, 29991567
- EGFR (epidermal growth factor receptor): ExTRI2; PMID 23300383
- EREG (epiregulin): ExTRI2; PMID 31895944
- FOLH1 (folate hydrolase 1): ExTRI2; PMID 10506207
- MET (MET proto-oncogene, receptor tyrosine kinase): ExTRI2; PMID 10506207
- MUC4 (mucin 4, cell surface associated): ExTRI2; PMID 20949099
- MYC (MYC proto-oncogene, bHLH transcription factor): ExTRI2; PMID 23300383
